Organism: Penicillium nordicum DAOMC 185683
Core enzymes: HR-PKS, NRPS

Genes, in cluster order
- otaD (AUS29491.1; 492 aa, -): FAD-dependent halogenase OtaD
- otaR1 (AUS29492.1; 238 aa, -): transcription factor OtaR1
- otaC (AUS29493.1; 514 aa, +): cytochrome P450 monooxygenase OtaC
- otaB (AUS29494.1; 1880 aa, +): nonribosomal peptide synthetase OtaB
- otaY (128 aa, -): probable cyclase OtaY
- otaA (AUS29495.1; 2538 aa, +): polyketide synthase OtaA

References: PMID 29324288, doi:10.1016/j.ijfoodmicro.2017.12.028

The cluster makes ochratoxin A (FunBGCs FBGC00127).